Transcription factor: FEZF1 (FEZ family zinc finger 1)
Species: Homo sapiens
Database: CollecTRI
Content: signed transcription factor to target gene interactions collected from curated and text-mined resources

Activated targets (4):
- NEUROG2 (neurogenin 2): Pavlidis2021; PMID 20431123
- SOX2 (SRY-box transcription factor 2): Pavlidis2021; PMID 29318501
- PAX6 (paired box 6): Pavlidis2021; PMID 29318501
- OTX2 (orthodenticle homeobox 2): Pavlidis2021; PMID 29318501

Repressed targets (3):
- NANOG (Nanog homeobox): Pavlidis2021; PMID 29318501
- POU5F1 (POU class 5 homeobox 1): Pavlidis2021; PMID 29318501
- HES5 (hes family bHLH transcription factor 5): Pavlidis2021; PMID 20431123

Targets with no sign in the literature, counted as activated by default (3):
- FEZF1 (FEZ family zinc finger 1): ExTRI; PMID 21170990
- KRAS (KRas proto-oncogene, GTPase): ExTRI, GEREDB; PMID 19318583
- VGLL2 (vestigial like family member 2): ExTRI; PMID 18077674
